EC 4.4.1.24: (2R)-sulfolactate sulfo-lyase

Other names: sulfolactate sulfo-lyase
Class: Lyases (EC 4.-.-.-) > Carbon-sulfur lyases (EC 4.4.-.-) > Carbon-sulfur lyases (EC 4.4.1.-)
Reaction catalysed:
- (2R)-3-sulfolactate = sulfite + pyruvate + H(+)
Rhea reactions: (2R)-3-sulfolactate = sulfite + pyruvate + H(+) (RHEA:21428)
Comments:
- This inducible enzyme participates in cysteate degradation in Paracoccus pantotrophus NKNCYSA and in 3-sulfolactate degradation in Chromohalobacter salexigens.
- The enzyme is specific for the (R) isomer.

Swiss-Prot proteins (4 in 2 organisms):
- Chromohalobacter israelensis (strain ATCC BAA-138 / DSM 3043 / CIP 106854 / NCIMB 13768 / 1H11) (Chromohalobacter salexigens): suyA (Q1QWP1), suyB (Q1QWP0)
- Paracoccus pantotrophus (Thiosphaera pantotropha): suyA (Q58Y44), suyB (Q58Y43)
